Reaction: Auraviketone <-> Auramycinone (SABIO-RK)
Pathways: Biosynthesis of secondary metabolites; Biosynthesis of type II polyketide products
KEGG Reaction: R06677